DNA polymerase epsilon complex
Organism: Saccharomyces cerevisiae S288C
Source: CYC2008 curated catalogue

Subunits:
1. DPB2
2. DPB3
3. DPB4
4. POL2

Method: Co-purification
References: PMID 2406268